MNXR186026: helper-component proteinase

Reaction: Peptides-holder + cleaved helper component proteinase = helper component proteinase + H2O
Not balanced or not checked.
Compounds:
- Peptides-holder (MNXM1091371; seedM:cpd36163), C2H3NO2*2, charge 0, SMILES [*][NH2+][C@@H]([*])C(=O)[O-]
- cleaved helper component proteinase (MNXM16743; metacycM:Cleaved-Helper-Comp-Proteinease)
- helper component proteinase (MNXM18321; metacycM:helper-component-proteinease)
- H2O (WATER; mnx:WATER), H2O, charge 0, SMILES [H]O[H]
EC numbers: 3.4.22.45 (helper-component proteinase)

The same reaction in each source database:
- ModelSEED rxn44966: H2O + helper-component-proteinease = Cleaved-Helper-Comp-Proteinease + Peptides-holder
